N-Glycan biosynthesis in Arabidopsis thaliana
Subsystem of OptFlux repository model AraGEM, a genome-scale metabolic model of Arabidopsis thaliana. It holds 21 reactions and 43 genes.

reaction | equation | compartment | EC | gene rule | PMID
R05555_c: dehydrodolichyl diphosphate synthase / DEDOL-PP synthase (DPS) | trans,trans-Farnesyl diphosphate + Isopentenyl diphosphate <=> trans,trans,cis-Geranylgeranyl diphosphate + Pyrophosphate_c | cytosol | 2.5.1.-, 2.5.1.31 | SPS2 or ABC4 or SPS1 or CPT or COS1 or COX10 or cPT4 | -
R05556_c: geranylgeranyl transferase type II beta subunit, putative / RAB geranylgeranyltransferase beta subunit, putative | trans,trans,cis-Geranylgeranyl diphosphate + Isopentenyl diphosphate <=> Dehydrodolichol diphosphate + Pyrophosphate_c | cytosol | 2.5.1.- | SPS2 or ABC4 or SPS1 or COS1 or COX10 | -
R05982_c: glycoside hydrolase family 47 protein | G00011 + 4 H2O_c <=> G00012 + 4 D-Mannose | cytosol | 3.2.1.113 | MNS3 | -
R05983_c: alpha-1,3-mannosyl-glycoprotein beta-1,2-N-acetylglucosaminyltransferase, putative | UDP-N-acetyl-D-glucosamine + G00012 <=> UDP + G00013 | cytosol | 2.4.1.101 | CGL1 | -
R05984_c: glycosyl hydrolase family 38 (alpha-mannosidase) | G00013 + 2 H2O_c => G00014 + 2 D-Mannose | cytosol | 3.2.1.114 | GMII | -
R06128_c: glycosyl transferase family 1 protein | G10526 + GDP-D-mannose => G00006 + GDP | cytosol | 2.4.1.131 | - | -
R06258_c: alpha-1,3-mannosyltransferase | Dolichyl phosphate D-mannose + G00006 => Dolichyl phosphate + G10595 | cytosol | 2.4.1.- | CALS1 or AT1G11880 or AT1G14070 or FUT6 or EBS3 or EBS1 or FUT13 or AT1G78800 or FUT2 or CALS5 or FUT10 or FUT5 or LEW3 or AT2G44660 or GAUT9 or QUA1 or SQD2 or ALG10 or AT5G14850 or PNT1 or AT5G38460 | -
R01005_c: glycosyl transferase family 2 protein | UDP-glucose + Dolichyl phosphate <=> UDP + Dolichyl beta-D-glucosyl phosphate | cytosol | 2.4.1.117 | AT2G39630 | -
R01009_c: dolichyl-phosphate beta-D-mannosyltransferase, putative / dolichol-phosphate mannosyltransferase, putative / mannose-P-dolichol synthase, putative | GDP-mannose + Dolichyl phosphate => GDP + Dolichyl phosphate D-mannose | cytosol | 2.4.1.83 | DPMS1 | -
R06259_c: curculin-like (mannose-binding) lectin family protein | Dolichyl phosphate D-mannose + G10595 => Dolichyl phosphate + G10596 | cytosol | 2.4.1.- | CALS1 or AT1G11880 or AT1G14070 or FUT6 or EBS3 or EBS1 or FUT13 or AT1G78800 or FUT2 or CALS5 or FUT10 or FUT5 or LEW3 or AT2G44660 or GAUT9 or QUA1 or SQD2 or ALG10 or AT5G14850 or PNT1 or AT5G38460 | -
R05969_c: UDP-GlcNAc:dolichol phosphate N-acetylglucosamine-1-phosphate transferase | UDP-N-acetyl-D-glucosamine + Dolichyl phosphate => UMP + N-Acetyl-D-glucosaminyldiphosphodolichol | cytosol | 2.7.8.15 | GPT or AT3G57220 | -
R05970N_c: glycosyltransferase family protein 28 | UDP-N-acetyl-D-glucosamine + N-Acetyl-D-glucosaminyldiphosphodolichol => UDP + N,N'-Chitobiosyldiphosphodolichol | cytosol | 2.4.1.141 | AT4G16710 or AT4G18230 | -
R05972N_c: glycosyl transferase family 1 protein | GDP-D-mannose + N,N'-Chitobiosyldiphosphodolichol => GDP + G00003 | cytosol | 2.4.1.142 | AT1G16570 | -
R05973_c: glycosyl transferase family 1 protein | GDP-D-mannose + G00003 => GDP + G00004 | cytosol | 2.4.1.132 | AT1G78800 | -
R06261_c: curculin-like (mannose-binding) lectin family protein | Dolichyl phosphate D-mannose + G10597 => Dolichyl phosphate + G00007 | cytosol | 2.4.1.- | CALS1 or AT1G11880 or AT1G14070 or FUT6 or EBS3 or EBS1 or FUT13 or AT1G78800 or FUT2 or CALS5 or FUT10 or FUT5 or LEW3 or AT2G44660 or GAUT9 or QUA1 or SQD2 or ALG10 or AT5G14850 or PNT1 or AT5G38460 | -
R06262_c: ALG6, ALG8 glycosyltransferase family | Dolichyl D-glucosyl phosphate + G00007 => Dolichyl phosphate + G10598 | cytosol | 2.4.1.- | CALS1 or AT1G11880 or AT1G14070 or FUT6 or EBS3 or EBS1 or FUT13 or AT1G78800 or FUT2 or CALS5 or FUT10 or FUT5 or LEW3 or AT2G44660 or GAUT9 or QUA1 or SQD2 or ALG10 or AT5G14850 or PNT1 or AT5G38460 | -
R06263_c: ALG6, ALG8 glycosyltransferase family protein | Dolichyl D-glucosyl phosphate + G10598 => Dolichyl phosphate + G10599 | cytosol | 2.4.1.- | CALS1 or AT1G11880 or AT1G14070 or FUT6 or EBS3 or EBS1 or FUT13 or AT1G78800 or FUT2 or CALS5 or FUT10 or FUT5 or LEW3 or AT2G44660 or GAUT9 or QUA1 or SQD2 or ALG10 or AT5G14850 or PNT1 or AT5G38460 | -
R06264_c: expressed protein | Dolichyl D-glucosyl phosphate + G10599 => Dolichyl phosphate + G00008 | cytosol | 2.4.1.- | CALS1 or AT1G11880 or AT1G14070 or FUT6 or EBS3 or EBS1 or FUT13 or AT1G78800 or FUT2 or CALS5 or FUT10 or FUT5 or LEW3 or AT2G44660 or GAUT9 or QUA1 or SQD2 or ALG10 or AT5G14850 or PNT1 or AT5G38460 | -
R05976_c: ribophorin I family protein | Protein asparagine + G00008 => Dolichyl diphosphate + G00009 | cytosol | 2.4.1.119 | ATDAD1 or AT1G76400 or DGL1 | -
R01004_c: phosphatidic acid phosphatase (PAP2)-related | Dolichyl diphosphate + H2O_c => Dolichyl phosphate + Orthophosphate_c | cytosol | 3.6.1.43 | LPPgamma | -
R05979_c: alpha-glucosidase, putative | H2O_c + G00009 => D-Glucose + G00171 | cytosol | 3.2.1.106 | AT1G24320 | -